Pathway figure: Cross‐over experiment indicating an intramolecular pathway
Paper: Stereospecific Asymmetric Synthesis of Tertiary Allylic Alcohol Derivatives by Catalytic [2,3]‐Meisenheimer Rearrangements. Xin Yu, et al. Angew Chem Int Ed Engl. 2020 Jun 26;59(27):10944-10948. PMC7318343, SF2
